Pathway figure: Angiotensin II type 1a receptor (AT1aR) biased signaling cascade regulating myogenic arterial tone
Paper: Myogenic Vasoconstriction Requires Canonical Gq/11 Signaling of the Angiotensin II Type 1 Receptor. Yingqiu Cui, et al. J Am Heart Assoc. 2022 Feb 15;11(4):e022070. PMC9245832, F8

Caption: Canonical Gq/11signaling pathway of the AT1R (purple blue) causes myogenic vasoconstriction whereas noncanonical β‐arrestin‐biased signaling is not involved in this process. Gq/11 proteins are heterotrimeric G proteins, which are made up of alpha (α), beta (β), and gamma (γ) subunits. The alpha subunit is attached to either a guanosine triphosphate (GTP) or guanosine diphosphate (GDP), which serves as an on‐off switch for the activation of the G‐protein. Upon activation of the AT1aR by either ligand‐independent mechanical stretch or the natural‐biased ligand Ang II, the Gβγ complex is released from the Gα subunit after its GDP‐GTP exchange for canonical G protein signaling to cause myogenic and/or humoral (Ang II‐mediated) vasoconstriction. This pathway is inhibited by the Gq/11 inhibitor FR900359. Although, GRKs and arrestins play a role in multiple noncanonical signaling pathways in cells, this pathway is unlikely engaged by mechanoactivated AT1Rs in response to tensile stretch or their natural ligand angiotensin II to cause vasoconstriction. Ang II indicates angiotensin II; GRK, G protein‐coupled receptor kinase; and SII, Sar1Ile4Ile8‐angiotensin.
